Possible Homo sapiens genes, matched automatically to the figure's text: MET, TCFL5

Caption: The methyl cycle in the yeast Saccharomyces cerevisiae. AdoMet functions in three main metabolic pathways from the methyl cycle: transmethylation, transsulfuration, and aminopropylation. Transmethylation reactions are catalyzed by methyltransferases, which transfer the methyl group from AdoMet to a wide range of acceptor molecules. The transfer of the methyl group from AdoMet leaves S-adenosylhomocysteine (AdoHcy) as a byproduct. AdoHcy is converted to adenosine and homocysteine (Hcy) via the enzyme adenosylhomocysteinase. This reaction occurs only if adenosine and Hcy levels are low, which the cell must balance to prevent buildup of AdoHcy and therefore the prevention of AdoMet-dependent methylation reactions. Methionine can be regenerated by methylation of Hcy via methionine synthase (MS). Remethylation via MS requires products of the folate cycle, specifically 5-methyltetrahydrofolate (5-MTHF), which is then converted to THF when it loses its methyl group. The folate cycle is required for dNTP production, specifically dTTPs, and therefore correct balance of dNTPs. Furthermore, dNTP pool size is monitored by dATP/ATP ratios. As AdoMet, produced from ATP and methionine, is the second most used enzyme substrate (behind ATP); deviations in its production could alter ATP ratios (if ATP is not converted to AdoMet due to lack of AdoMet synthetases) and further disrupt appropriate dNTP production. The conversion of Hcy to cysteine is a two-step reaction with the production of cystathionine as an intermediate. This requires two enzymes cystathionine β-synthase, and cystathionine γ-lyase. Cysteine is the rate-limiting precursor to glutathione (GSH) synthesis. GSH, used with glutathione-S-transferases (GSTs), are a major oxidative species sink used by cells to prevent DNA and protein reaction with reactive oxygen species. AdoMet decarboxylase, decarboxylates AdoMet to then enter the polyamine synthesis pathway. Polyamines are low-molecular-weight, positively charged molecules that include spermidine and spermine, with known roles in growth and apoptosis.
Paper: Mutations in the S-Adenosylmethionine Synthetase Genes SAM1 and SAM2 Differentially Affect Genome Stability in Saccharomyces cerevisiae. Kellyn M. Hoffert, et al. Genetics. 2019 Sep;213(1):97-112. PMC6727793, F1
Pathway figure: Methyl cycle in the yeast Saccharomyces cerevisiae
